RGS11 (Homo sapiens): relations recorded in Comparative Toxicogenomics Database

RGS11 is affected by Arsenic Trioxide [PMID 20458559]; Copper [PMID 24690739]; Zinc deficiency [PMID 16979875]; acrylamide [PMID 32763439]; benzo[a]pyrene [PMID 27901495]; cadmium atom [PMID 35301059]; calcitriol [PMID 21592394]; cisplatin [PMID 27392435]; disulfiram [PMID 24690739]; doxorubicin [PMID 29803840]; fluvastatin [PMID 16996129]; folic acid [PMID 21867686]; ivermectin [PMID 32959892]; perfluorohexanesulfonic acid [PMID 25812627]; perfluorooctanoic acid [PMID 25812627]; phorbol 13-acetate 12-myristate [PMID 16979875]; silicon dioxide [PMID 25895662]; sunitinib [PMID 31533062]; testosterone [PMID 21592394]; thapsigargin [PMID 22378314]; triclosan [PMID 30510588]; tunicamycin [PMID 22378314]; valproic acid [PMID 29154799]; zoledronic acid [PMID 16996129].